Organism: Homo sapiens
Source: miRTarBase
Content: experimentally tested microRNA to target interactions; genes are those of the organism named

Weak evidence from HITS-CLIP, PMID 19536157 (3):
CACNA2D1, TLK1, VCPIP1

Weak evidence from HITS-CLIP, PMID 21572407 (1):
AJAP1

Weak evidence from HITS-CLIP, PMID 23313552 (6):
EIF5A2, HFE, KIAA0513, KLF10, SOS1, TJP1

Weak evidence from HITS-CLIP, PMID 23706177 (2):
OLR1, RS1

Weak evidence from HITS-CLIP, PMID 23824327 (25):
- ADCYAP1R1 (ADCYAP receptor type I)
- ANKS6 (ankyrin repeat and sterile alpha motif domain containing 6)
- ATP9A (ATPase phospholipid transporting 9A)
- CISD2 (CDGSH iron sulfur domain 2)
- CLSTN3 (calsyntenin 3)
- GATAD2B (GATA zinc finger domain containing 2B)
- IKBKG (inhibitor of nuclear factor kappa B kinase regulatory subunit gamma)
- MAP3K9 (mitogen-activated protein kinase kinase kinase 9)
- NDUFA5 (NADH:ubiquinone oxidoreductase subunit A5)
- NMRK1 (nicotinamide riboside kinase 1)
- P2RY1 (purinergic receptor P2Y1)
- PAX3 (paired box 3)
- PIP4K2A (phosphatidylinositol-5-phosphate 4-kinase type 2 alpha)
- PTPN3 (protein tyrosine phosphatase non-receptor type 3)
- SACK1C (scaffolding CK1 anchoring protein C)
- SIK1 (salt inducible kinase 1)
- SLC1A4 (solute carrier family 1 member 4)
- SLCO5A1 (solute carrier organic anion transporter family member 5A1)
- SPTA1 (spectrin alpha, erythrocytic 1)
- SREK1 (splicing regulatory glutamic acid and lysine rich protein 1)
- STAT5A (signal transducer and activator of transcription 5A)
- TFCP2 (transcription factor CP2)
- TIMM8A (translocase of inner mitochondrial membrane 8A)
- YY2 (YY2 transcription factor)
- ZNF585A (zinc finger protein 585A)

Weak evidence from HITS-CLIP, PMID 24906430 (3):
- RNF152 (ring finger protein 152)
- RAB3C (RAB3C, member RAS oncogene family)
- CHEK1 (checkpoint kinase 1)

Weak evidence from HITS-CLIP, PMID 27418678 (1):
- LANCL3 (LanC like family member 3)

Weak evidence from PAR-CLIP, HITS-CLIP, PMID 21572407 (3):
- ARHGAP42 (Rho GTPase activating protein 42)
- PTMA (prothymosin alpha)
- QKI (QKI, KH domain containing RNA binding)

Weak evidence from PAR-CLIP, PMID 20371350 (8):
THYN1 GALNT7 LYN TMED10 SRSF2 KCNC4 RABGEF1 PPP2R2A

Weak evidence from PAR-CLIP, PMID 21572407 (10):
- MYZAP (myocardial zonula adherens protein)
- ROBO2 (roundabout guidance receptor 2)
- SFXN5 (sideroflexin 5)
- ZIC5 (Zic family zinc finger 5)
- HSP90AB1 (heat shock protein 90 alpha family class B member 1)
- DIDO1 (death inducer-obliterator 1)
- MGAT4C (MGAT4 family member C)
- SPTLC2 (serine palmitoyltransferase long chain base subunit 2)
- ZNF678 (zinc finger protein 678)
- ACBD5 (acyl-CoA binding domain containing 5)

Weak evidence from PAR-CLIP, PMID 22012620 (14):
- TP53INP1 (tumor protein p53 inducible nuclear protein 1)
- ACBD7 (acyl-CoA binding domain containing 7)
- SLC28A1 (solute carrier family 28 member 1)
- FBXL5 (F-box and leucine rich repeat protein 5)
- LDHD (lactate dehydrogenase D)
- SKIL (SKI like proto-oncogene)
- TRPV2 (transient receptor potential cation channel subfamily V member 2)
- ZNF333 (zinc finger protein 333)
- HCN4 (hyperpolarization activated cyclic nucleotide gated potassium channel 4)
- N4BP1 (NEDD4 binding protein 1)
- CCDC43 (coiled-coil domain containing 43)
- MYO10 (myosin X)
- TAF1D (TATA-box binding protein associated factor, RNA polymerase I subunit D)
- CPEB2 (cytoplasmic polyadenylation element binding protein 2)

Weak evidence from PAR-CLIP, PMID 22291592 (1):
- NEU3 (neuraminidase 3)

Weak evidence from PAR-CLIP, PMID 23446348 (5):
- ANKRD40 (ankyrin repeat domain 40)
- IKZF4 (IKAROS family zinc finger 4)
- ASB6 (ankyrin repeat and SOCS box containing 6)
- MFSD6 (major facilitator superfamily domain containing 6)
- MYO6 (myosin VI)

Weak evidence from PAR-CLIP, PMID 23592263 (11):
GAN, MRPL12, NRF1, PPP2R5E, SHOC2, SLC38A2, SRSF1, TPM2, TRAM1, ZBTB40, ZNF432

Weak evidence from PAR-CLIP, PMID 26701625 (5):
ATPAF1, SBF1, SESN1, ERRFI1, RBM38

Weak evidence from PAR-CLIP, PMID 27292025 (1):
EEF1A1

microRNA: hsa-miR-4731-3p
